Causal activity model. Organism: Xenopus laevis.

1. activity of aurka.L [immunofluorescence super resolution microscopy: PMID 39344321]
   part of: centrosome duplication [PMID 39344321]
2. activity of aurka.L [immunofluorescence confocal microscopy: PMID 39344321]
   part of: mitotic spindle formation (spindle phase two) [PMID 39344321]
3. activity of aurka.L [immunofluorescence confocal microscopy: PMID 39344321]
   part of: centrosome separation [PMID 39344321]
Other statements:
- aurka.L (located in centrosome) [immunofluorescence super resolution microscopy: PMID 39344321]
- aurka.L (located in centrosome) [immunofluorescence: PMID 39344321]
- aurka.L (located in centrosome) [quantitative western immunoblotting: PMID 39344321]

Gene products: aurka.L

Model: Xenopus aurka.L